The Erwinia Phage Phi-Ea1h Holin (EPPE-Hol) Family (TC 1.E.58)

Transporter Classification Database family. Class 1: Channels/Pores; subclass 1.E: Holins.

The Erwinia Phage Phi-Ea1h Holin (EPPE-Hol) Family A 3.3-kb fragment of genomic DNA from bacteriophage Phi-Ea1h encoding an amylovoran-directed depolymerase/lyase was sequenced, and three open reading frames (ORFs) were identified. The first ORF encoded a lysozyme; the second encoded a holin that may form a pore supporting cell lysis by the lysozyme, and the third encoded a protein of 657 amino acids which when deleteted abolished extracellular polysaccharide (EPS)-degrading activity (Kim and Geider 2000). A putative promoter and a ribosome binding sequence were located in front of the gene. The enzyme degraded the EPS-capsules of Erwina amylovora. In virulence assays, no symptoms were detected for a low inoculum of an E. amylovora strain when pear slices were soaked in a solution of depolymerase in contrast to control slices without addition of the enzyme. Furthermore, gfp- or lux-labeled E. amylovora cells were not propagated when their amylovoran capsules were removed by the depolymerase. The enzyme could be useful for biological control of fire blight. Since no signal sequence was observed at the N-terminus of the enzyme, it is possible that the holin faciliates the export of the enzyme as well as the lysozyme (Kim and Geider 2000).